Pathway figure: Hypermethylated in cancer 1(HIC1) suppresses non-small cell lung cancer progression by targeting interleukin-6/Stat3 pathway
Paper: Hypermethylated in cancer 1(HIC1) suppresses non-small cell lung cancer progression by targeting interleukin-6/Stat3 pathway. Xiumin Wang, et al. Oncotarget. 2016 May 24;7(21):30350-30364. PMC5058685, Figure 7
Automatic matches of the figure's words to Homo sapiens gene names (unchecked): JAK2, STAT3, HIC1, MMP2

Caption: HIC1 expression is impaired in NSCLC due to the hypermethylation modification, leading to the higher secretion of IL-6. Autocrine of IL-6 can activate JAK/STAT3 pathway and the expression of downstream targets, such as MMP2, Bcl-2 and Survivin, therefore promoting NSCLC progression.
